MNXR181914: aldehyde dehydrogenase [NAD(P)+]

Reaction: NADH + (11E,13E)-icosa-11,13-dienoate = levopimaradienal + NAD(+) + H2O
Not balanced or not checked.
Compounds:
- NADH (MNXM10; chebi:57945), C21H27N7O14P2, charge -2, SMILES NC(=O)C1=CN([C@@H]2O[C@H](COP(=O)([O-])OP(=O)([O-])OC[C@H]3O[C@@H](N4C=NC5=C4N=CN=C5N)[C@H](O)[C@@H]3O)[C@@H](O)[C@H]2O)C=CC1
- (11E,13E)-icosa-11,13-dienoate (MNXM40793; metacycM:CPD-9842), C20H35O2, charge -1, SMILES CCCCCC/C=C/C=C/CCCCCCCCCC(=O)[O-]
- levopimaradienal (MNXM734867; metacycM:CPD-8707), C20H30O, charge 0, SMILES CC(C)C1=CC[C@H]2C(=C1)CCC1[C@]2(C)CCC[C@@]1(C)C=O
- NAD(+) (MNXM8; chebi:57540), C21H26N7O14P2, charge -1, SMILES NC(=O)C1=CC=C[N+]([C@@H]2O[C@H](COP(=O)([O-])OP(=O)([O-])OC[C@H]3O[C@@H](N4C=NC5=C4N=CN=C5N)[C@H](O)[C@@H]3O)[C@@H](O)[C@H]2O)=C1
- H2O (WATER; mnx:WATER), H2O, charge 0, SMILES [H]O[H]
EC numbers: 1.2.1.5 (aldehyde dehydrogenase [NAD(P)(+)])

The same reaction in each source database:
- ModelSEED rxn36604 (aldehyde dehydrogenase [NAD(P)+]; ALDEHYDE-DEHYDROGENASE-NADORNOP+-RXN.c.metaexp.CPD-8707_CPD-9842_NAD_NADH; ALDH; aldehyde:NAD(P)+ oxidoreductase): H2O + NAD + 4 H+ + levopimaradienal = NADH + 11E, 13E-eicosadienoate
